Lias (MGI:MGI:1934604)
Organism: Mus musculus
Type: Gene Ontology causal activity model

Annotated activities:
- Lias has lipoate synthase activity [genetic interaction: PMID 11389890]
- Lias acts causally upstream of or within inflammatory response [mutant phenotype: PMID 18845616]
- Lias acts causally upstream of or within response to oxidative stress [mutant phenotype: PMID 18845616]
- Lias acts causally upstream of or within response to lipopolysaccharide [mutant phenotype: PMID 18845616]
- Lias acts causally upstream of or within protein lipoylation [genetic interaction: PMID 11389890]
- Lias acts causally upstream of or within neural tube closure [mutant phenotype: PMID 15755804]
Other statements:
- Lias (located in mitochondrion (part of brain)) [high throughput direct assay: PMID 14651853]
- Lias (located in mitochondrion (part of liver)) [high throughput direct assay: PMID 14651853]
- Lias (located in mitochondrion (part of metanephros)) [high throughput direct assay: PMID 14651853]
- Lias (located in mitochondrion) [direct assay: PMID 11389890]
- Lias (located in mitochondrion) [high throughput direct assay: PMID 18614015]